Salicylate degradation in Pseudomonas putida (Arthrobacter siderocapsulatus)

Class: Aromatic compound metabolism

Member: 2-hydroxymuconate tautomerase, gene nahJ, UniProt Q9Z431, EC 5.3.2.6
  (2Z,4E)-2-hydroxyhexa-2,4-dienedioate = (3E)-2-oxohex-3-enedioate [RHEA:33431]
  Function: Catalyzes the ketonization of 2-hydroxymuconate stereoselectively to yield 2-oxo-3-hexenedioate.
Member: 2-hydroxymuconate tautomerase, gene tdnL, UniProt Q93JW0, EC 5.3.2.6
  (2Z,4E)-2-hydroxyhexa-2,4-dienedioate = (3E)-2-oxohex-3-enedioate [RHEA:33431]
